MNXR171049: reaction in the MetaNetX namespace

Reaction: reduced [NADPH--hemoprotein reductase] (MNXM1090405) + tetrahydroalstonine (MNXM13004) + A (MNXM35) + O2 (MNXM735438) = oxidized [NADPH--hemoprotein reductase] (MNXM1090406) + AH2 (MNXM1105763) + alstonine (MNXM491419) + 2 H2O (WATER)
Not balanced or not checked.
Compounds:
- reduced [NADPH--hemoprotein reductase] (MNXM1090405; rheaG:11964)
- tetrahydroalstonine (MNXM13004; chebi:142526), C21H25N2O3, charge 1, SMILES COC(=O)C1=CO[C@@H](C)[C@@H]2C[NH+]3CCC4=C(NC5=CC=CC=C54)[C@@H]3C[C@H]12
- A (MNXM35; chebi:13193), H4*, charge 0, SMILES [H][*]([H])([H])[H]
- O2 (MNXM735438; chebi:15379), O2, charge 0, SMILES O=O
- oxidized [NADPH--hemoprotein reductase] (MNXM1090406; rheaG:11965)
- AH2 (MNXM1105763; chebi:17499), H4*, charge 0, SMILES [H][*]([H])([H])[H]
- alstonine (MNXM491419; chebi:142530), C21H21N2O3, charge 1, SMILES COC(=O)C1=CO[C@@H](C)[C@@H]2C[N+]3=CC=C4C5=CC=CC=C5NC4=C3C[C@H]12
- H2O (WATER; mnx:WATER), H2O, charge 0, SMILES [H]O[H]

The same reaction in each source database:
- Rhea 58128: tetrahydroalstonine + A + reduced [NADPH--hemoprotein reductase] + O2 = alstonine + AH2 + oxidized [NADPH--hemoprotein reductase] + 2 H2O + H(+)
